Pathway figure: The classical RNAi and miRNA pathways: Long dsRNAs [and short hairpin RNA (shRNA)] are processed by Dicer to give siRNAs
Paper: RNAi and cancer: Implications and applications. Maen Abdelrahim, et al. J RNAi Gene Silencing. 2006 Feb;2(1):136-145. PMC2737210, F1

Caption: The classical RNAi and miRNA pathways: Long dsRNAs [and short hairpin RNA (shRNA)] are processed by Dicer to give siRNAs. The duplexed siRNAs are unwound as they assemble to the RNA-induced silencing complex (RISC). The single-stranded siRNA guides the endonuclease activity of the activated RISC to the homologous site on the mRNA, cleaving the mRNA. In miRNA pathway: The pre-miRNA is expressed in the nucleus from endogenous long transcripts and is processed into ∼70-nt hairpins by the RNase III family member Drosha to become the pre-miRNA. The pre-miRNA is exported to the cytoplasm by Exportin 5 and is further cleaved by Dicer into the mature miRNA. The miRNA is loaded into RISC where it guides the protein complex to a site on the mRNA that has only partial sequence complementarity to the miRNA, leading to repression of translation.
